Class: protein

Members:
1. CD22: CD22 (CD22 molecule)
2. CD28: CD28 (CD28 molecule)
3. CD33: CD33 (CD33 molecule)
4. CD80: CD80 (CD80 molecule)
5. leukocyte immunoglobulin like receptor B1: LILRB1 (leukocyte immunoglobulin like receptor B1)
6. leukocyte immunoglobulin like receptor B4: LILRB4 (leukocyte immunoglobulin like receptor B4)
7. CD86: CD86 (CD86 molecule)
8. cytotoxic T-lymphocyte-associated protein 4 (CD152): CTLA4 (cytotoxic T-lymphocyte associated protein 4)
9. LAG3 (CD223): LAG3 (lymphocyte activating 3)
10. B7-H3 (CD276): CD276 (CD276 molecule)
11. ICOS (CD278): ICOS (inducible T cell costimulator)
12. programmed cell death 1 (CD279): PDCD1 (programmed cell death 1)
13. TIM3 (CD366): HAVCR2 (hepatitis A virus cellular receptor 2)
14. immunoglobulin like domain containing receptor 2: ILDR2 (immunoglobulin like domain containing receptor 2)
15. PVR related immunoglobulin domain containing: PVRIG (PVR related immunoglobulin domain containing)
16. TIGIT: TIGIT (T cell immunoreceptor with Ig and ITIM domains)
17. V-set immunoregulatory receptor: VSIR (V-set immunoregulatory receptor)

Target family: Other immune checkpoint proteins